Pathway: fatty acid biosynthesis
Organism: Proteus mirabilis (strain HI4320)

Class: Lipid metabolism

Member: Acyl carrier protein, gene acpP (PMI0862), UniProt B4ETD0
  Location: Cytoplasm
  Function: Carrier of the growing fatty acid chain in fatty acid biosynthesis.
  Evidence for the pathway: by sequence model
Member: 3-hydroxydecanoyl-[acyl-carrier-protein] dehydratase, gene fabA (PMI0782), UniProt B4EVD3, EC 4.2.1.59, 5.3.3.14
  a (3R)-hydroxyacyl-[ACP] = a (2E)-enoyl-[ACP] + H2O [RHEA:13097]
  (3R)-hydroxydecanoyl-[ACP] = (2E)-decenoyl-[ACP] + H2O [RHEA:41860]
  (2E)-decenoyl-[ACP] = (3Z)-decenoyl-[ACP] [RHEA:23568]
  Location: Cytoplasm
  Function: Necessary for the introduction of cis unsaturation into fatty acids. Catalyzes the dehydration of (3R)-3-hydroxydecanoyl-ACP to E-(2)-decenoyl-ACP and then its isomerization to Z-(3)-decenoyl-ACP. Can catalyze the dehydratase reaction for beta-hydroxyacyl-ACPs with saturated chain lengths up to 16:0, being most active on intermediate chain length.
  Evidence for the pathway: by sequence model
